Pathway figure: p38 mediates the transcription and the translation of E-selectin by modulating miR-146a and miR-31
Paper: p38 activation induces production of miR-146a and miR-31 to repress E-selectin expression and inhibit transendothelial migration of colon cancer cells. Liang Zhong, et al. Sci Rep. 2018;8:2334. PMC5799178, Figure 7
Possible Homo sapiens genes, matched automatically to the figure's text: IL1B, TRAF6, GATA2

Caption: p38 mediates the transcription and the translation of E-selectin by modulating miR-146a and miR-31. Following stimulation with IL-1β, the receptor-adaptor complex signals through NF-κB pathway to activate the transcription of E-selectin. In parallel, the complex also signals through p38 pathway to induce the production of miR-146a and miR-31. The former, in a feedback loop, targets adaptor proteins TRAF6 and IRAKs to repress NF-κB-dependent E-selectin expression at the transcriptional level. The latter targets E-selectin mRNA to inhibit its translation. *In order to simplify the figure, the transcription of miRNAs is presented in the cytoplasm.
